# yflE

Organism: Bacillus subtilis 168
Source: DBTBS 4.1

Genes
Genes Synonyms Direction Genome position Function COG ID
yflE
- 842047..843996 COG1368M

Operon evidence: Northern blotting; upstream and downstream gene are on the opposite strand
Reference: BSORF, Genbank D86417

Promoters

No Data

Terminator

Terminator sequence Absolute position Position from stop codon Free energy [kcal/mol] Downstream of
AAAAAGCGGAGAGGTTGCCCTCTCCGCTTTTTTATTTGACAG
     >>>>>>>>>    <<<<<<<<<
842019..842040
7..28
-18.4
yflE
